Nav1.1 voltage-gated sodium channel complex, SCN2B-SCN3B variant
Organism: Homo sapiens
Complex Portal accession: CPX-8640
Assembly: Heterotrimer

Voltage-gated sodium (Nav) channel required for the initiation and transmission of electrical impulses and carries Na+ inward across an excitable membrane. SNCA1 channels are found primarily in the central nervous system.

Properties: The heterotrimeric channel consists of a single pore-forming alpha subunit, a non-covalently linked beta1 or beta3 subunit, and a covalently disulfide-linked beta2 or beta4 subunit. The alpha-subunit has 24 transmembrane segments organized into four domains, each of which contains 6 segments (S1-S6). The first four segments (S1-S4) of each domain form the voltage-sensor domain, and S5, S6 and the pore-loop between them form the central pore through which Na+ ions travel down their electrochemical gradient..The intracellular ends of the four pore-lining S6 helices form an activation gate at the intracellular surface of the membrane whilst the loop connecting domains III and IV forms an inactivation gate.

Gene Ontology: voltage-gated sodium channel complex (GO:0001518); membrane depolarization during action potential (GO:0086010); voltage-gated sodium channel activity (GO:0005248)

Components:
SCN2B (Sodium channel regulatory subunit beta-2, UniProt O60939), 1 copy
SCN1A (Sodium channel protein type 1 subunit alpha, UniProt P35498), 1 copy
SCN3B (Sodium channel regulatory subunit beta-3, UniProt Q9NY72), 1 copy

Disease: A complex neurodevelopmental disorder characterized by a range of developmental delays and epileptic encephalopathy phenotypes. Seizure onset is variable and intellectual disability is variable in presence and severity [MONDO:0100062].; Seizures associated with febrile episodes in childhood without any evidence of intracranial infection or defined pathologic or traumatic cause. It is a common condition, affecting 2-5% of children aged 3 months to 5 years. The majority are simple febrile seizures (generally defined as generalized onset, single seizures with a duration of less than 30 minutes). Complex febrile seizures are characterized by focal onset, duration greater than 30 minutes, and/or more than one seizure in a 24 hour period. The likelihood of developing epilepsy following simple febrile seizures is low. Complex febrile seizures are associated with a moderately increased incidence of epilepsy [MONDO:0800329].; Any familial or sporadic hemiplegic migraine in which the cause of the disease is a mutation in the SCN1A gene [MONDO:0012320].; An adolescence-adult electroclinical syndrome starting in adolescence exhibiting generalized tonic-clonic seizures as the only seizure type [EFO:0007262]; A severe form of epileptic encephalopathy characterized by generalized tonic, clonic, and tonic-clonic seizures that are initially induced by fever and begin during the first year of life. Later, patients also manifest other seizure types, including absence, myoclonic, and simple and complex partial seizures. Psychomotor development delay is observed around the second year of life. Some patients manifest a borderline disease phenotype and do not necessarily fulfill all diagnostic criteria for core DRVT. DRVT is considered to be the most severe phenotype within the spectrum of generalized epilepsies with febrile seizures-plus [MONDO:0100135].
Rhea reactions: RHEA:34963
Reactome: R-HSA-443632
Evidence: biological system reconstruction evidence based on paralogy evidence used in manual assertion (ECO:0005546)
References: PMID 22473783, PMID 22992729